Cardiac hypertrophic response
Bos taurus pathway, WikiPathways WP3250
This pathway was inferred from Homo sapiens pathway WP2795 with a 83.0% conversion rate.
Classified as: hypertrophic cardiomyopathy pathway

Integrated schematic of the more extensively characterized intracellular signal-transduction pathways that coordinate the cardiac hypertrophic response.
During development and in response to physiological stimuli or pathological insults, the heart undergoes hypertrophic enlargement, which is characterized by an increase in the size of individual cardiac myocytes.

Steps of the pathway:
- Ca²⁺ -> PPP3CA
- PPP3CA -> NFATC2
- NFATC2 -> NFATC2 [nucleus] (inhibited by MAPK14, MAPK8, GSK3B)
- (GGFBPP5 (NRG1), EGF, IGF-I (IGF1)) -> RTKs
- RTKs -> (RAS, RAC1, ROH) (inhibited by PLA2G2A (LOC507201))
- RTKs -> PLC
- RTKs -> PI3K
- (RAS, RAC1, ROH) -> RAF1
- (RAS, RAC1, ROH) -> MAP3K1
- (RAS, RAC1, ROH) -> PI3K
- RAF1 -> (MAP2K2, MAP2K1)
- (MAP2K2, MAP2K1) -> (MAPK3, MAPK1)
- (MAPK3, MAPK1) -> NFATC2 [nucleus]
- (MAPK3, MAPK1) -> Transcription factors [nucleus]
- MAP3K1 -> MAP2K5
- MAP2K5 -> MAPK7
- MAPK7 -> Transcription factors [nucleus]
- PI3K -> PDPK1
- PDPK1 -> (AKT1, AKT2)
- (AKT1, AKT2) -| Transcription factors [nucleus]
- (AKT1, AKT2) -| GSK3B
- (AKT1, AKT2) -> MTOR
- GSK3B -| Transcription factors [nucleus]
- MTOR -> Protein Synthesis
- PLC -> Ins(1,4,5)P3
- PLC -> DAG
- Ins(1,4,5)P3 -> Ca²⁺
- Ca²⁺ -> PRKCA
- Ca²⁺ -> Calmodulin
- PRKCA -> PRKD1
- PRKCA -> Cellular Proteins
- PRKCA -> (HDAC4, HDAC7, HDAC5, HDAC9)
- PRKD1 -> (HDAC4, HDAC7, HDAC5, HDAC9)
- (HDAC4, HDAC7, HDAC5, HDAC9) -| MEF2A [nucleus]
- (HDAC4, HDAC7, HDAC5, HDAC9) -> (HDAC4, HDAC7, HDAC5, HDAC9) (dashed line)
- Calmodulin -> CAMK2D
- CAMK2D -> (HDAC4, HDAC7, HDAC5, HDAC9)
- DAG -> PRKCA
- (Endo-1, Ang-II, Catecholamines) is linked to GPCR
- GPCR -> PLC
- (NPPA, BNP) is linked to GUCA1A
- GUCA1A -> cGMP
- cGMP -> PRKG1
- PRKG1 -| NFATC2
- FGF2 -> FGFR2
- FGFR2 -> (RAS, RAC1, ROH)
- Stress -> MAP4K1
- Stress -> MAP3K1
- MAP4K1 -> MAP3K1
- MAP3K1 -> (MAP2K4, MAP2K7)
- (MAP2K4, MAP2K7) -> MAPK8
- MAPK8 -> Transcription factors [nucleus]
- MAP3K1 -> (MAP2K6, MAP2K3)
- (MAP2K6, MAP2K3) -> MAPK14
- MAPK14 -> Transcription factors [nucleus]
- TGFB1 -> TGFBR1
- TGFBR1 -> MAP3K7
- MAP3K7 -> MAP3K1
- Stretch -> (RAS, RAC1, ROH)
- Stretch -> MAP3K1 (promoted by GPCR)
- Stretch -> MAP3K1
- GPCR -> PI3K
- (CDK7, CDK9) -> Pol II [nucleus]
- TNF -> TNFRSF1A
- TNFRSF1A -> NIK
- NIK -> IKBKB
- IKBKB -> (IKBKE, NFKB1)
- (IKBKE, NFKB1) -> NFKB1 [nucleus]

Gene products (52): MAP3K1, GUCA1A, FGFR2, MAP3K7, LOC507201, PPP3CA, TGFBR1, TNFRSF1A, CAMK2D, MEF2A, PRKCA, PRKD1, NPPA, PRKG1, NFATC2, MAP4K1, MAPK8, RAC1, RAF1, MAP2K2, MAP2K1, MAPK3, MAPK1, MAP2K4, MAP2K7, MAPK7, MAP2K5, MAP2K6, MAP2K3, MAPK14, IKBKB, IKBKE, NFKB1, CDK7, CDK9, PDPK1, AKT1, AKT2, GSK3B, MTOR, TNF, TGFB1, NRG1, EGF, IGF1, FGF2, HDAC4, HDAC7, HDAC5, HDAC9, CHUK, IKBKG

Small molecules: Ca²⁺, Ins(1,4,5)P3, DAG, Ang-II, Catecholamines, cGMP

Diagram labels: G alpha-q/alpha-11; G-beta-gamma; Nucleus
References:
- Heineke J et al. (2006) Regulation of cardiac hypertrophy by intracellular signalling pathways. Nat Rev Mol Cell Biol. PMID 16936699